Relations of Homo sapiens NXPH4 in Comparative Toxicogenomics Database, through Pathway Commons
Pathway Commons computed the links between genes from records about chemicals. Many just mean that two genes share a chemical or a treatment in the cited papers.

NXPH4 has its expression controlled by TP53 [PMID 19363521].
NXPH4 has its state changed by CXCL8 [PMID 25435355, 28238931]; HSPA1A [PMID 25435355, 31730894].
NXPH4 is affected by (-)-epigallocatechin 3-gallate [PMID 22079256]; 4,4'-sulfonyldiphenol [PMID 31601247]; 5-aza-2'-deoxycytidine [PMID 19363521]; Lactic Acid [PMID 30851411]; N(alpha)-methyl-L-tryptophan [PMID 31054353]; S-(1,2-dichlorovinyl)-L-cysteine [PMID 35811015]; Zinc deficiency [PMID 18316168]; acrylamide [PMID 32763439]; aldehyde [PMID 25014914]; benzo[a]pyrene [PMID 25435355, 27901495]; bisphenol A [PMID 31601247]; butanal [PMID 26079696]; dexamethasone [PMID 25047013]; dioxygen [PMID 26516004]; lead(0) [PMID 28903495]; niclosamide [PMID 36318118]; pentanal [PMID 26079696]; perfluorononanoic acid [PMID 32588087]; potassium chromate [PMID 22079256]; propanal [PMID 26079696]; rotenone [PMID 29955902]; trichostatin A [PMID 28542535].